Organism: Mus musculus
Source: PhosphoSitePlus regulatory sites

Modified sites with a known effect (1):
- S12 phosphorylation: RGAGQQQsQEMMEVD | process: cell cycle regulation | PMID 36497055

Protein: Ppp1r7 (protein phosphatase 1, regulatory subunit 7)
Protein type: Motility/polarity/chemotaxis; Protein phosphatase, regulatory subunit
UniProt: Q3UM45
